A biochemical reaction

## Equation
ATP + Protein-L-arginine <=> ADP + Protein N(omega)-phospho-L-arginine

## Compounds
- ATP (C00002, C10H16N5O13P3)
- ADP (C00008, C10H15N5O10P2)
- Protein-L-arginine (C00613, C7H13N5O2R2)
- Protein N(omega)-phospho-L-arginine (C21101, C7H14N5O5PR2)

## Substrate-product pairs
- ATP / ADP (RC00002)
- Protein-L-arginine / Protein N(omega)-phospho-L-arginine (RC00203)

Name of this reaction: ATP:[protein]-L-arginine N(omega)-phosphotransferase
KEGG reaction R11090

## Enzymes
- protein arginine kinase (EC 2.7.14.1)

## Orthologs
- protein arginine kinase (mcsB, K19405)
